# Ponasterone A
KEGG compound C08835
Also called: 25-Deoxycedysterone; 2beta,3beta,14,20,22-Pentahydroxy-5beta-cholest-7-en-6-one

## Properties
Formula: C27H44O6
Exact mass: 464.3138
Mol weight: 464.63

## Classification
Lipids > ST  Sterol lipids > ST01 Sterols > ST0101 Cholesterol and derivatives
Phytochemical compounds > Terpenoids > Steroids > Cholestane

## Cross-references
CAS: 13408-56-5
PubChem: 11028
LIPIDMAPS: LMST01010195
KNApSAcK: C00003667
PDB-CCD: P1A[PDBj]
NIKKAJI: J15.367B
